Candidate Mus musculus genes, from OCR of the figure and alias matching: Nts, Crh, Loca1

Caption: Anti-inflammatory pathways of the vagus nerve. A schematic representation of the anti-inflammatory pathways of the vagus nerve including the hypothalamic-pituitary-adrenal (HPA) axis (green arrows), the cholinergic anti-inflammatory pathway (CAIP) (blue arrows) and the non-neural link between the vagus nerve and spleen (purple arrows). All three pathways result in attenuation of pro-inflammatory cytokine production, including tumor necrosis factor-α (TNF-α), interleukin-1 (IL-1), and interleukin-6 (IL-6). Dorsal motor nucleus of the vagus nerve (DVMN), nucleus of the solitary tract (NTS), gastrointestinal tract (GIT), enteric nervous system (ENS), thoracic vertebrae (T5–T9), acetylcholine (ACh), NE (norepinephrine), corticotropin-releasing hormone (CRH), adrenocorticotrophic hormone (ACTH), β2-adrenergic receptors (β2-ARs), and α7–nicotinic ACh receptors (α7nAChRs).
Paper: Selective Vagus Nerve Stimulation as a Therapeutic Approach for the Treatment of ARDS: A Rationale for Neuro-Immunomodulation in COVID-19 Disease. Svetlana Mastitskaya, et al. Front Neurosci. 2021;15:667036. PMC8076564, F1
Pathway figure: Selective Vagus Nerve Stimulation as a Therapeutic Approach for the Treatment of ARDS: A Rationale for Neuro-Immunomodulation in COVID-19 Disease
